MNXR158184: Transport of HisArgCys, Extracellular

Reaction: PMF (MNXM01) [side 1] + His-Arg-Cys (MNXM744734) [side 1] = PMF (MNXM01) [side 2] + His-Arg-Cys (MNXM744734) [side 2]
Mass and charge balanced. Transport between compartments.
Compounds:
- PMF (MNXM01; mnx:PMF), H, charge 1, SMILES [H+]
- His-Arg-Cys (MNXM744734; chebi:164236), C15H26N8O4S, charge 0, SMILES NC(N)=NCCC[C@H](NC(=O)[C@@H](N)CC1=CN=CN1)C(=O)N[C@@H](CS)C(=O)O

The same reaction in each source database:
- BiGG HISARGCYSt (Transport of HisArgCys, Extracellular): H+ [cytosol] + Histidyl-Arginyl-Cysteine [cytosol] = H+ [extracellular] + Histidyl-Arginyl-Cysteine [extracellular]
- VMH HISARGCYSt: h [extracellular] + Histidyl-Arginyl-Cysteine [extracellular] => h [cytosol] + Histidyl-Arginyl-Cysteine [cytosol]
